Curated chemical-gene interactions, Comparative Toxicogenomics Database
Organism: Homo sapiens

The compound results in increased expression of mRNA:
- BMP6, CXCL8, IL1A, IL24, MET, PID1, PTGS2, SLPI, TNFAIP6 (PMID 32816093)

Compound: pamabrom (MeSH C069987)
